Ortholog: glutamyl-tRNA(Gln) amidotransferase subunit D
KEGG ortholog K09482
Symbol: gatD
EC: 6.3.5.7

Reactions catalysed
  Glutaminyl-tRNA + L-Glutamate + Orthophosphate + ADP <=> L-Glutamyl-tRNA(Gln) + L-Glutamine + ATP + H2O (R03905)

Pathways
  Aminoacyl-tRNA biosynthesis (map00970)
  Metabolic pathways (map01100)

Functional classification
  Enzymes > 6. Ligases > 6.3  Forming carbon-nitrogen bonds > 6.3.5  Carbon-nitrogen ligases with glutamine as amido-N-donor > 6.3.5.7  glutaminyl-tRNA synthase (glutamine-hydrolysing)

Cross-references
  COG: COG0252
  GO: 0050567

References
  Sheppard K et al. From one amino acid to another: tRNA-dependent amino acid biosynthesis. Nucleic Acids Res 36:1813-25 (2008) PMID:18252769
